Pantothenic Acid (part 3 of 6)
Ovis aries, Comparative Toxicogenomics Database, MeSH D010205

- [[Biotin co-treated with Pantothenic Acid co-treated with INS protein co-treated with Dexamethasone co-treated with 1-Methyl-3-isobutylxanthine co-treated with Rosiglitazone] results in increased susceptibility to bisphenol A] which results in decreased expression of GAPDHS mRNA (PMID 35504463)
- [[Biotin co-treated with Pantothenic Acid co-treated with INS protein co-treated with Dexamethasone co-treated with 1-Methyl-3-isobutylxanthine co-treated with Rosiglitazone] results in increased susceptibility to bisphenol A] which results in decreased expression of GDF15 mRNA (PMID 35504463)
- [[Biotin co-treated with Pantothenic Acid co-treated with INS protein co-treated with Dexamethasone co-treated with 1-Methyl-3-isobutylxanthine co-treated with Rosiglitazone] results in increased susceptibility to bisphenol A] which results in decreased expression of GFOD1 mRNA (PMID 35504463)
- [[Biotin co-treated with Pantothenic Acid co-treated with INS protein co-treated with Dexamethasone co-treated with 1-Methyl-3-isobutylxanthine co-treated with Rosiglitazone] results in increased susceptibility to bisphenol A] which results in increased expression of GJA4 mRNA (PMID 35504463)
- [[Biotin co-treated with Pantothenic Acid co-treated with INS protein co-treated with Dexamethasone co-treated with 1-Methyl-3-isobutylxanthine co-treated with Rosiglitazone] results in increased susceptibility to bisphenol A] which results in decreased expression of GJA5 mRNA (PMID 35504463)
- [[Biotin co-treated with Pantothenic Acid co-treated with INS protein co-treated with Dexamethasone co-treated with 1-Methyl-3-isobutylxanthine co-treated with Rosiglitazone] results in increased susceptibility to bisphenol A] which results in decreased expression of GNAT2 mRNA (PMID 35504463)
- [[Biotin co-treated with Pantothenic Acid co-treated with INS protein co-treated with Dexamethasone co-treated with 1-Methyl-3-isobutylxanthine co-treated with Rosiglitazone] results in increased susceptibility to bisphenol A] which results in increased expression of GPAM mRNA (PMID 35504463)
- [[Biotin co-treated with Pantothenic Acid co-treated with INS protein co-treated with Dexamethasone co-treated with 1-Methyl-3-isobutylxanthine co-treated with Rosiglitazone] results in increased susceptibility to bisphenol A] which results in decreased expression of GPATCH2L mRNA (PMID 35504463)
- [[Biotin co-treated with Pantothenic Acid co-treated with INS protein co-treated with Dexamethasone co-treated with 1-Methyl-3-isobutylxanthine co-treated with Rosiglitazone] results in increased susceptibility to bisphenol A] which results in increased expression of GPD1 mRNA (PMID 35504463)
- [[Biotin co-treated with Pantothenic Acid co-treated with INS protein co-treated with Dexamethasone co-treated with 1-Methyl-3-isobutylxanthine co-treated with Rosiglitazone] results in increased susceptibility to bisphenol A] which results in decreased expression of GPM6A mRNA (PMID 35504463)
- [[Biotin co-treated with Pantothenic Acid co-treated with INS protein co-treated with Dexamethasone co-treated with 1-Methyl-3-isobutylxanthine co-treated with Rosiglitazone] results in increased susceptibility to bisphenol A] which results in decreased expression of GPR137B mRNA (PMID 35504463)
- [[Biotin co-treated with Pantothenic Acid co-treated with INS protein co-treated with Dexamethasone co-treated with 1-Methyl-3-isobutylxanthine co-treated with Rosiglitazone] results in increased susceptibility to bisphenol A] which results in decreased expression of GPRC5B mRNA (PMID 35504463)
- [[Biotin co-treated with Pantothenic Acid co-treated with INS protein co-treated with Dexamethasone co-treated with 1-Methyl-3-isobutylxanthine co-treated with Rosiglitazone] results in increased susceptibility to bisphenol A] which results in decreased expression of GPSM1 mRNA (PMID 35504463)
- [[Biotin co-treated with Pantothenic Acid co-treated with INS protein co-treated with Dexamethasone co-treated with 1-Methyl-3-isobutylxanthine co-treated with Rosiglitazone] results in increased susceptibility to bisphenol A] which results in decreased expression of GSDME mRNA (PMID 35504463)
- [[Biotin co-treated with Pantothenic Acid co-treated with INS protein co-treated with Dexamethasone co-treated with 1-Methyl-3-isobutylxanthine co-treated with Rosiglitazone] results in increased susceptibility to bisphenol A] which results in decreased expression of GTF2E1 mRNA (PMID 35504463)
- [[Biotin co-treated with Pantothenic Acid co-treated with INS protein co-treated with Dexamethasone co-treated with 1-Methyl-3-isobutylxanthine co-treated with Rosiglitazone] results in increased susceptibility to bisphenol A] which results in decreased expression of GTF3C4 mRNA (PMID 35504463)
- [[Biotin co-treated with Pantothenic Acid co-treated with INS protein co-treated with Dexamethasone co-treated with 1-Methyl-3-isobutylxanthine co-treated with Rosiglitazone] results in increased susceptibility to bisphenol A] which results in decreased expression of GUCY1B3 mRNA (PMID 35504463)
- [[Biotin co-treated with Pantothenic Acid co-treated with INS protein co-treated with Dexamethasone co-treated with 1-Methyl-3-isobutylxanthine co-treated with Rosiglitazone] results in increased susceptibility to bisphenol A] which results in decreased expression of H6PD mRNA (PMID 35504463)
- [[Biotin co-treated with Pantothenic Acid co-treated with INS protein co-treated with Dexamethasone co-treated with 1-Methyl-3-isobutylxanthine co-treated with Rosiglitazone] results in increased susceptibility to bisphenol A] which results in decreased expression of HBEGF mRNA (PMID 35504463)
- [[Biotin co-treated with Pantothenic Acid co-treated with INS protein co-treated with Dexamethasone co-treated with 1-Methyl-3-isobutylxanthine co-treated with Rosiglitazone] results in increased susceptibility to bisphenol A] which results in decreased expression of HCN2 mRNA (PMID 35504463)
- [[Biotin co-treated with Pantothenic Acid co-treated with INS protein co-treated with Dexamethasone co-treated with 1-Methyl-3-isobutylxanthine co-treated with Rosiglitazone] results in increased susceptibility to bisphenol A] which results in decreased expression of HEG1 mRNA (PMID 35504463)
- [[Biotin co-treated with Pantothenic Acid co-treated with INS protein co-treated with Dexamethasone co-treated with 1-Methyl-3-isobutylxanthine co-treated with Rosiglitazone] results in increased susceptibility to bisphenol A] which results in decreased expression of HELZ mRNA (PMID 35504463)
- [[Biotin co-treated with Pantothenic Acid co-treated with INS protein co-treated with Dexamethasone co-treated with 1-Methyl-3-isobutylxanthine co-treated with Rosiglitazone] results in increased susceptibility to bisphenol A] which results in increased expression of HIF3A mRNA (PMID 35504463)
- [[Biotin co-treated with Pantothenic Acid co-treated with INS protein co-treated with Dexamethasone co-treated with 1-Methyl-3-isobutylxanthine co-treated with Rosiglitazone] results in increased susceptibility to bisphenol A] which results in decreased expression of HIPK2 mRNA (PMID 35504463)
- [[Biotin co-treated with Pantothenic Acid co-treated with INS protein co-treated with Dexamethasone co-treated with 1-Methyl-3-isobutylxanthine co-treated with Rosiglitazone] results in increased susceptibility to bisphenol A] which results in decreased expression of HMBOX1 mRNA (PMID 35504463)
- [[Biotin co-treated with Pantothenic Acid co-treated with INS protein co-treated with Dexamethasone co-treated with 1-Methyl-3-isobutylxanthine co-treated with Rosiglitazone] results in increased susceptibility to bisphenol A] which results in decreased expression of HMCN1 mRNA (PMID 35504463)
- [[Biotin co-treated with Pantothenic Acid co-treated with INS protein co-treated with Dexamethasone co-treated with 1-Methyl-3-isobutylxanthine co-treated with Rosiglitazone] results in increased susceptibility to bisphenol A] which results in decreased expression of HNF4G mRNA (PMID 35504463)
- [[Biotin co-treated with Pantothenic Acid co-treated with INS protein co-treated with Dexamethasone co-treated with 1-Methyl-3-isobutylxanthine co-treated with Rosiglitazone] results in increased susceptibility to bisphenol A] which results in decreased expression of HOOK3 mRNA (PMID 35504463)
- [[Biotin co-treated with Pantothenic Acid co-treated with INS protein co-treated with Dexamethasone co-treated with 1-Methyl-3-isobutylxanthine co-treated with Rosiglitazone] results in increased susceptibility to bisphenol A] which results in increased expression of HSD11B2 mRNA (PMID 35504463)
- [[Biotin co-treated with Pantothenic Acid co-treated with INS protein co-treated with Dexamethasone co-treated with 1-Methyl-3-isobutylxanthine co-treated with Rosiglitazone] results in increased susceptibility to bisphenol A] which results in decreased expression of HSPG2 mRNA (PMID 35504463)
- [[Biotin co-treated with Pantothenic Acid co-treated with INS protein co-treated with Dexamethasone co-treated with 1-Methyl-3-isobutylxanthine co-treated with Rosiglitazone] results in increased susceptibility to bisphenol A] which results in decreased expression of HYCC2 mRNA (PMID 35504463)
- [[Biotin co-treated with Pantothenic Acid co-treated with INS protein co-treated with Dexamethasone co-treated with 1-Methyl-3-isobutylxanthine co-treated with Rosiglitazone] results in increased susceptibility to bisphenol A] which results in decreased expression of IDH1 mRNA (PMID 35504463)
- [[Biotin co-treated with Pantothenic Acid co-treated with INS protein co-treated with Dexamethasone co-treated with 1-Methyl-3-isobutylxanthine co-treated with Rosiglitazone] results in increased susceptibility to bisphenol A] which results in decreased expression of IER3 mRNA (PMID 35504463)
- [[Biotin co-treated with Pantothenic Acid co-treated with INS protein co-treated with Dexamethasone co-treated with 1-Methyl-3-isobutylxanthine co-treated with Rosiglitazone] results in increased susceptibility to bisphenol A] which results in decreased expression of IGDCC4 mRNA (PMID 35504463)
- [[Biotin co-treated with Pantothenic Acid co-treated with INS protein co-treated with Dexamethasone co-treated with 1-Methyl-3-isobutylxanthine co-treated with Rosiglitazone] results in increased susceptibility to bisphenol A] which results in decreased expression of IGF2R mRNA (PMID 35504463)
- [[Biotin co-treated with Pantothenic Acid co-treated with INS protein co-treated with Dexamethasone co-treated with 1-Methyl-3-isobutylxanthine co-treated with Rosiglitazone] results in increased susceptibility to bisphenol A] which results in decreased expression of IGFBP6 mRNA (PMID 35504463)
- [[Biotin co-treated with Pantothenic Acid co-treated with INS protein co-treated with Dexamethasone co-treated with 1-Methyl-3-isobutylxanthine co-treated with Rosiglitazone] results in increased susceptibility to bisphenol A] which results in decreased expression of IGSF10 mRNA (PMID 35504463)
- [[Biotin co-treated with Pantothenic Acid co-treated with INS protein co-treated with Dexamethasone co-treated with 1-Methyl-3-isobutylxanthine co-treated with Rosiglitazone] results in increased susceptibility to bisphenol A] which results in decreased expression of IGSF9B mRNA (PMID 35504463)
- [[Biotin co-treated with Pantothenic Acid co-treated with INS protein co-treated with Dexamethasone co-treated with 1-Methyl-3-isobutylxanthine co-treated with Rosiglitazone] results in increased susceptibility to bisphenol A] which results in decreased expression of IL6 mRNA (PMID 35504463)
- [Biotin co-treated with Pantothenic Acid co-treated with INS protein co-treated with Dexamethasone co-treated with 1-Methyl-3-isobutylxanthine co-treated with Rosiglitazone] results in increased susceptibility to bisphenol A (PMID 35504463)
- [[Biotin co-treated with Pantothenic Acid co-treated with INS protein co-treated with Dexamethasone co-treated with 1-Methyl-3-isobutylxanthine co-treated with Rosiglitazone] results in increased susceptibility to bisphenol A] which results in decreased expression of IQGAP2 mRNA (PMID 35504463)
- [[Biotin co-treated with Pantothenic Acid co-treated with INS protein co-treated with Dexamethasone co-treated with 1-Methyl-3-isobutylxanthine co-treated with Rosiglitazone] results in increased susceptibility to bisphenol A] which results in decreased expression of ITGA11 mRNA (PMID 35504463)
- [[Biotin co-treated with Pantothenic Acid co-treated with INS protein co-treated with Dexamethasone co-treated with 1-Methyl-3-isobutylxanthine co-treated with Rosiglitazone] results in increased susceptibility to bisphenol A] which results in decreased expression of ITGA1 mRNA (PMID 35504463)
- [[Biotin co-treated with Pantothenic Acid co-treated with INS protein co-treated with Dexamethasone co-treated with 1-Methyl-3-isobutylxanthine co-treated with Rosiglitazone] results in increased susceptibility to bisphenol A] which results in decreased expression of ITGA2 mRNA (PMID 35504463)
- [[Biotin co-treated with Pantothenic Acid co-treated with INS protein co-treated with Dexamethasone co-treated with 1-Methyl-3-isobutylxanthine co-treated with Rosiglitazone] results in increased susceptibility to bisphenol A] which results in decreased expression of ITGA7 mRNA (PMID 35504463)
- [[Biotin co-treated with Pantothenic Acid co-treated with INS protein co-treated with Dexamethasone co-treated with 1-Methyl-3-isobutylxanthine co-treated with Rosiglitazone] results in increased susceptibility to bisphenol A] which results in decreased expression of ITGA8 mRNA (PMID 35504463)
- [[Biotin co-treated with Pantothenic Acid co-treated with INS protein co-treated with Dexamethasone co-treated with 1-Methyl-3-isobutylxanthine co-treated with Rosiglitazone] results in increased susceptibility to bisphenol A] which results in decreased expression of ITGA9 mRNA (PMID 35504463)
- [[Biotin co-treated with Pantothenic Acid co-treated with INS protein co-treated with Dexamethasone co-treated with 1-Methyl-3-isobutylxanthine co-treated with Rosiglitazone] results in increased susceptibility to bisphenol A] which results in decreased expression of ITGB8 mRNA (PMID 35504463)
- [[Biotin co-treated with Pantothenic Acid co-treated with INS protein co-treated with Dexamethasone co-treated with 1-Methyl-3-isobutylxanthine co-treated with Rosiglitazone] results in increased susceptibility to bisphenol A] which results in decreased expression of JADE1 mRNA (PMID 35504463)
- [[Biotin co-treated with Pantothenic Acid co-treated with INS protein co-treated with Dexamethasone co-treated with 1-Methyl-3-isobutylxanthine co-treated with Rosiglitazone] results in increased susceptibility to bisphenol A] which results in decreased expression of JAG1 mRNA (PMID 35504463)
- [[Biotin co-treated with Pantothenic Acid co-treated with INS protein co-treated with Dexamethasone co-treated with 1-Methyl-3-isobutylxanthine co-treated with Rosiglitazone] results in increased susceptibility to bisphenol A] which results in decreased expression of JUNB mRNA (PMID 35504463)
- [[Biotin co-treated with Pantothenic Acid co-treated with INS protein co-treated with Dexamethasone co-treated with 1-Methyl-3-isobutylxanthine co-treated with Rosiglitazone] results in increased susceptibility to bisphenol A] which results in decreased expression of KATNAL1 mRNA (PMID 35504463)
- [[Biotin co-treated with Pantothenic Acid co-treated with INS protein co-treated with Dexamethasone co-treated with 1-Methyl-3-isobutylxanthine co-treated with Rosiglitazone] results in increased susceptibility to bisphenol A] which results in decreased expression of KCP mRNA (PMID 35504463)
- [[Biotin co-treated with Pantothenic Acid co-treated with INS protein co-treated with Dexamethasone co-treated with 1-Methyl-3-isobutylxanthine co-treated with Rosiglitazone] results in increased susceptibility to bisphenol A] which results in decreased expression of KIAA1958 mRNA (PMID 35504463)
- [[Biotin co-treated with Pantothenic Acid co-treated with INS protein co-treated with Dexamethasone co-treated with 1-Methyl-3-isobutylxanthine co-treated with Rosiglitazone] results in increased susceptibility to bisphenol A] which results in decreased expression of KIF21B mRNA (PMID 35504463)
- [[Biotin co-treated with Pantothenic Acid co-treated with INS protein co-treated with Dexamethasone co-treated with 1-Methyl-3-isobutylxanthine co-treated with Rosiglitazone] results in increased susceptibility to bisphenol A] which results in decreased expression of KIF3A mRNA (PMID 35504463)
- [[Biotin co-treated with Pantothenic Acid co-treated with INS protein co-treated with Dexamethasone co-treated with 1-Methyl-3-isobutylxanthine co-treated with Rosiglitazone] results in increased susceptibility to bisphenol A] which results in decreased expression of KLF12 mRNA (PMID 35504463)
- [[Biotin co-treated with Pantothenic Acid co-treated with INS protein co-treated with Dexamethasone co-treated with 1-Methyl-3-isobutylxanthine co-treated with Rosiglitazone] results in increased susceptibility to bisphenol A] which results in decreased expression of KLHL18 mRNA (PMID 35504463)
- [[Biotin co-treated with Pantothenic Acid co-treated with INS protein co-treated with Dexamethasone co-treated with 1-Methyl-3-isobutylxanthine co-treated with Rosiglitazone] results in increased susceptibility to bisphenol A] which results in decreased expression of KLHL42 mRNA (PMID 35504463)
- [[Biotin co-treated with Pantothenic Acid co-treated with INS protein co-treated with Dexamethasone co-treated with 1-Methyl-3-isobutylxanthine co-treated with Rosiglitazone] results in increased susceptibility to bisphenol A] which results in decreased expression of KMT2A mRNA (PMID 35504463)
- [[Biotin co-treated with Pantothenic Acid co-treated with INS protein co-treated with Dexamethasone co-treated with 1-Methyl-3-isobutylxanthine co-treated with Rosiglitazone] results in increased susceptibility to bisphenol A] which results in decreased expression of KMT2D mRNA (PMID 35504463)
- [[Biotin co-treated with Pantothenic Acid co-treated with INS protein co-treated with Dexamethasone co-treated with 1-Methyl-3-isobutylxanthine co-treated with Rosiglitazone] results in increased susceptibility to bisphenol A] which results in decreased expression of L1CAM mRNA (PMID 35504463)
- [[Biotin co-treated with Pantothenic Acid co-treated with INS protein co-treated with Dexamethasone co-treated with 1-Methyl-3-isobutylxanthine co-treated with Rosiglitazone] results in increased susceptibility to bisphenol A] which results in decreased expression of LAMA5 mRNA (PMID 35504463)
- [[Biotin co-treated with Pantothenic Acid co-treated with INS protein co-treated with Dexamethasone co-treated with 1-Methyl-3-isobutylxanthine co-treated with Rosiglitazone] results in increased susceptibility to bisphenol A] which results in decreased expression of LAMB3 mRNA (PMID 35504463)
- [[Biotin co-treated with Pantothenic Acid co-treated with INS protein co-treated with Dexamethasone co-treated with 1-Methyl-3-isobutylxanthine co-treated with Rosiglitazone] results in increased susceptibility to bisphenol A] which results in decreased expression of LAYN mRNA (PMID 35504463)
- [[Biotin co-treated with Pantothenic Acid co-treated with INS protein co-treated with Dexamethasone co-treated with 1-Methyl-3-isobutylxanthine co-treated with Rosiglitazone] results in increased susceptibility to bisphenol A] which results in decreased expression of LBH mRNA (PMID 35504463)
- [[Biotin co-treated with Pantothenic Acid co-treated with INS protein co-treated with Dexamethasone co-treated with 1-Methyl-3-isobutylxanthine co-treated with Rosiglitazone] results in increased susceptibility to bisphenol A] which results in decreased expression of LCOR mRNA (PMID 35504463)
- [[Biotin co-treated with Pantothenic Acid co-treated with INS protein co-treated with Dexamethasone co-treated with 1-Methyl-3-isobutylxanthine co-treated with Rosiglitazone] results in increased susceptibility to bisphenol A] which results in decreased expression of LCP1 mRNA (PMID 35504463)
- [[Biotin co-treated with Pantothenic Acid co-treated with INS protein co-treated with Dexamethasone co-treated with 1-Methyl-3-isobutylxanthine co-treated with Rosiglitazone] results in increased susceptibility to bisphenol A] which results in decreased expression of LCTL mRNA (PMID 35504463)
- [[Biotin co-treated with Pantothenic Acid co-treated with INS protein co-treated with Dexamethasone co-treated with 1-Methyl-3-isobutylxanthine co-treated with Rosiglitazone] results in increased susceptibility to bisphenol A] which results in decreased expression of LIF mRNA (PMID 35504463)
- [[Biotin co-treated with Pantothenic Acid co-treated with INS protein co-treated with Dexamethasone co-treated with 1-Methyl-3-isobutylxanthine co-treated with Rosiglitazone] results in increased susceptibility to bisphenol A] which results in decreased expression of LIMCH1 mRNA (PMID 35504463)
- [[Biotin co-treated with Pantothenic Acid co-treated with INS protein co-treated with Dexamethasone co-treated with 1-Methyl-3-isobutylxanthine co-treated with Rosiglitazone] results in increased susceptibility to bisphenol A] which results in decreased expression of LMBRD2 mRNA (PMID 35504463)
- [[Biotin co-treated with Pantothenic Acid co-treated with INS protein co-treated with Dexamethasone co-treated with 1-Methyl-3-isobutylxanthine co-treated with Rosiglitazone] results in increased susceptibility to bisphenol A] which results in decreased expression of LMCD1 mRNA (PMID 35504463)
- [[Biotin co-treated with Pantothenic Acid co-treated with INS protein co-treated with Dexamethasone co-treated with 1-Methyl-3-isobutylxanthine co-treated with Rosiglitazone] results in increased susceptibility to bisphenol A] which results in decreased expression of LMLN mRNA (PMID 35504463)
- [[Biotin co-treated with Pantothenic Acid co-treated with INS protein co-treated with Dexamethasone co-treated with 1-Methyl-3-isobutylxanthine co-treated with Rosiglitazone] results in increased susceptibility to bisphenol A] which results in decreased expression of LNPEP mRNA (PMID 35504463)
- [[Biotin co-treated with Pantothenic Acid co-treated with INS protein co-treated with Dexamethasone co-treated with 1-Methyl-3-isobutylxanthine co-treated with Rosiglitazone] results in increased susceptibility to bisphenol A] which results in decreased expression of LPP mRNA (PMID 35504463)
- [[Biotin co-treated with Pantothenic Acid co-treated with INS protein co-treated with Dexamethasone co-treated with 1-Methyl-3-isobutylxanthine co-treated with Rosiglitazone] results in increased susceptibility to bisphenol A] which results in decreased expression of LRIG2 mRNA (PMID 35504463)
- [[Biotin co-treated with Pantothenic Acid co-treated with INS protein co-treated with Dexamethasone co-treated with 1-Methyl-3-isobutylxanthine co-treated with Rosiglitazone] results in increased susceptibility to bisphenol A] which results in decreased expression of LRRC1 mRNA (PMID 35504463)
- [[Biotin co-treated with Pantothenic Acid co-treated with INS protein co-treated with Dexamethasone co-treated with 1-Methyl-3-isobutylxanthine co-treated with Rosiglitazone] results in increased susceptibility to bisphenol A] which results in decreased expression of LRRC4 mRNA (PMID 35504463)
- [[Biotin co-treated with Pantothenic Acid co-treated with INS protein co-treated with Dexamethasone co-treated with 1-Methyl-3-isobutylxanthine co-treated with Rosiglitazone] results in increased susceptibility to bisphenol A] which results in decreased expression of LTBP4 mRNA (PMID 35504463)
- [[Biotin co-treated with Pantothenic Acid co-treated with INS protein co-treated with Dexamethasone co-treated with 1-Methyl-3-isobutylxanthine co-treated with Rosiglitazone] results in increased susceptibility to bisphenol A] which results in decreased expression of LYN mRNA (PMID 35504463)
- [[Biotin co-treated with Pantothenic Acid co-treated with INS protein co-treated with Dexamethasone co-treated with 1-Methyl-3-isobutylxanthine co-treated with Rosiglitazone] results in increased susceptibility to bisphenol A] which results in decreased expression of MAGI1 mRNA (PMID 35504463)
- [[Biotin co-treated with Pantothenic Acid co-treated with INS protein co-treated with Dexamethasone co-treated with 1-Methyl-3-isobutylxanthine co-treated with Rosiglitazone] results in increased susceptibility to bisphenol A] which results in decreased expression of MAOB mRNA (PMID 35504463)
- [[Biotin co-treated with Pantothenic Acid co-treated with INS protein co-treated with Dexamethasone co-treated with 1-Methyl-3-isobutylxanthine co-treated with Rosiglitazone] results in increased susceptibility to bisphenol A] which results in decreased expression of MAP1B mRNA (PMID 35504463)
- [[Biotin co-treated with Pantothenic Acid co-treated with INS protein co-treated with Dexamethasone co-treated with 1-Methyl-3-isobutylxanthine co-treated with Rosiglitazone] results in increased susceptibility to bisphenol A] which results in decreased expression of MAP3K1 mRNA (PMID 35504463)
- [[Biotin co-treated with Pantothenic Acid co-treated with INS protein co-treated with Dexamethasone co-treated with 1-Methyl-3-isobutylxanthine co-treated with Rosiglitazone] results in increased susceptibility to bisphenol A] which results in decreased expression of MAST4 mRNA (PMID 35504463)
- [[Biotin co-treated with Pantothenic Acid co-treated with INS protein co-treated with Dexamethasone co-treated with 1-Methyl-3-isobutylxanthine co-treated with Rosiglitazone] results in increased susceptibility to bisphenol A] which results in decreased expression of MATN2 mRNA (PMID 35504463)
- [[Biotin co-treated with Pantothenic Acid co-treated with INS protein co-treated with Dexamethasone co-treated with 1-Methyl-3-isobutylxanthine co-treated with Rosiglitazone] results in increased susceptibility to bisphenol A] which results in decreased expression of MEF2C mRNA (PMID 35504463)
- [[Biotin co-treated with Pantothenic Acid co-treated with INS protein co-treated with Dexamethasone co-treated with 1-Methyl-3-isobutylxanthine co-treated with Rosiglitazone] results in increased susceptibility to bisphenol A] which results in decreased expression of MEGF10 mRNA (PMID 35504463)
